Inducing autophagy by inhibiting the mTOR pathway.mTOR is a downstream effector of the class I phosphoinositol 3-kinase (PI3K) pathway
Autophagy and polyglutamine diseases. Maria Jimenez-Sanchez, et al. Prog Neurobiol. 2012 May;97(2):67-82. PMC3712188, F2

Inducing autophagy by inhibiting the mTOR pathway.mTOR is a downstream effector of the class I phosphoinositol 3-kinase (PI3K) pathway. The PI3K pathway regulates AKT phosphorylation which, in turn, inhibits the tuberous sclerosis complex (TSC)1/2, which activates the small GTPase Rheb, resulting in mTORC1 activation. Rapamycin interacts with FKBP12 which binds to and inhibits mTORC1. Inhibition of mTORC1 by rapamycin results in dephosphorylation-dependent activation of ULK1 and subsequent ULK1-mediated phosphorylation of Atg13, FIP200 and ULK1 itself, inducing autophagosome synthesis. The rapamycin analogue CCI-779, glucose, glucose-6-phosphate, Torin1, perhexiline, niclosamide and rottlerin also inhibit mTORC1 activity, either directly or indirectly. Dexamethasone induces autophagy via Akt inhibition. PI103 and structurally related compounds induce autophagy by inhibiting both PI3K and mTOR. Phenethyl isothiocyanate (PEITC) induces autophagy partially by suppressing the phosphorylation of Akt and mTOR. The vitamin E antioxidant activates the mTOR pathway and inhibits autophagy.

Text mining of the figure suggests these Homo sapiens genes: TSC1, TSC2, RHEB, MLST8, ULK1, ATG13
